AT1G14940, polyketide cyclase/dehydrase and lipid transport superfamily protein (Arabidopsis thaliana)

Lipid-related gene in the LIPID MAPS Proteome Database (LMP010934). Gene ID 838059. UniProt F4HXW5, Q39133.

Synonyms: F10B6.37; F10B6_37
GO process: defense response (IEA); response to biotic stimulus (IEA)
Domains: Bet_v_I_dom; MLP_dom; START-like domain